Pathway: phosphatidylethanolamine biosynthesis
Organism: Sinorhizobium fredii (strain NBRC 101917 / NGR234)

Class: Phospholipid metabolism

Sub-pathway: phosphatidylethanolamine from CDP-diacylglycerol
Step 2 of 2: Phosphatidylserine decarboxylase proenzyme, gene psd (NGR_c08720), UniProt C3M997, EC 4.1.1.65
  a 1,2-diacyl-sn-glycero-3-phospho-L-serine + H(+) = a 1,2-diacyl-sn-glycero-3-phosphoethanolamine + CO2 [RHEA:20828]
  Cofactors: pyruvate
  Location: Cell membrane; Peripheral membrane protein
  Evidence for the pathway: by sequence model
